Left side:
- 1D-myo-inositol 1,3,4,5-tetrakisphosphate [1D-myo-inositol 1,3,4,5-tetrakisphosphate(8−)]: CHEBI:57895; formula C6H8O18P4, charge -8; SMILES O=P([O-])([O-])O[C@H]1[C@H](O)[C@@H](OP(=O)([O-])[O-])[C@H](OP(=O)([O-])[O-])[C@@H](OP(=O)([O-])[O-])[C@H]1O
- H2O [water]: CHEBI:15377; formula H2O, charge 0; SMILES O
Right side:
- 1D-myo-inositol 1,4,5-trisphosphate [1D-myo-inositol 1,4,5-trisphosphate(6−)]: CHEBI:203600; formula C6H9O15P3, charge -6; SMILES O=P([O-])([O-])O[C@@H]1[C@H](O)[C@H](O)[C@@H](OP(=O)([O-])[O-])[C@H](OP(=O)([O-])[O-])[C@H]1O
- phosphate [hydrogenphosphate]: CHEBI:43474; formula HO4P, charge -2; SMILES O=P([O-])([O-])O
Reaction SMILES (left to right): O=P([O-])([O-])O[C@H]1[C@H](O)[C@@H](OP(=O)([O-])[O-])[C@H](OP(=O)([O-])[O-])[C@@H](OP(=O)([O-])[O-])[C@H]1O.[H]O[H]>>O=P([O-])([O-])O[C@@H]1[C@H](O)[C@H](O)[C@@H](OP(=O)([O-])[O-])[C@H](OP(=O)([O-])[O-])[C@H]1O.O=P([O-])([O-])O
Status: approved, chemically balanced.

Enzymes curated in Swiss-Prot (6 proteins, 6 organisms):
- Homo sapiens (Human): PTEN, Phosphatidylinositol 3,4,5-trisphosphate 3-phosphatase and dual-specificity protein phosphatase PTEN (P60484; physiological direction left-to-right; experimental; PMID:9593664)
- Canis lupus familiaris (Dog) (Canis familiaris): PTEN, Phosphatidylinositol 3,4,5-trisphosphate 3-phosphatase and dual-specificity protein phosphatase PTEN (P60483; physiological direction left-to-right; by similarity)
- Dictyostelium discoideum (Social amoeba): pteN, Phosphatidylinositol 3,4,5-trisphosphate 3-phosphatase and dual-specificity protein phosphatase PTEN (Q8T9S7; physiological direction left-to-right; by similarity)
- Mus musculus (Mouse): Pten, Phosphatidylinositol 3,4,5-trisphosphate 3-phosphatase and dual-specificity protein phosphatase PTEN (O08586; physiological direction left-to-right; by similarity)
- Rattus norvegicus (Rat): Pten, Phosphatidylinositol 3,4,5-trisphosphate 3-phosphatase and dual-specificity protein phosphatase PTEN (O54857; physiological direction left-to-right; by similarity)
- Xenopus laevis (African clawed frog): pten, Phosphatidylinositol 3,4,5-trisphosphate 3-phosphatase and dual-specificity protein phosphatase PTEN (Q9PUT6; physiological direction left-to-right; by similarity)

Literature: PMID:9593664, PMID:9359836, PMID:1653239

These participants make up RHEA:77155: 1D-myo-inositol 1,3,4,5-tetrakisphosphate + H2O = 1D-myo-inositol 1,4,5-trisphosphate + phosphate
Gene Ontology function: GO:0051717 inositol-1,3,4,5-tetrakisphosphate 3-phosphatase activity
Cross-references: MetaCyc 3.1.3.62-RXN; Reactome R-HSA-1855200.4; Reactome R-HSA-1855205.4; KEGG R03434
